Possible Homo sapiens genes, matched automatically to the figure's text: ATM, FANCD2, BRCA2, RAD51, BRCA1, CHEK2

Caption: BRCA1 and BRCA2 pathway
Paper: Developments in Genetics: Better Management of Ovarian Cancer Patients. Ovidiu-Virgil Maioru, et al. Int J Mol Sci. 2023 Nov;24(21). PMC10647767, F1
Pathway figure: Developments in Genetics: Better Management of Ovarian Cancer Patients
